When N-acetylglucosamine-1-phosphate synthesis from glucose is inhibited, excess glucose enters the glycolytic pathway, leading to increased pyruvate production
Bacterial L-forms: Key Mechanisms of Drug Resistance, Disease Recurrence, and Immune Evasion. Songling Lei, et al. Indian J Microbiol. 2025 Sep 22;66(3). PMC13280103, F2

When N-acetylglucosamine-1-phosphate synthesis from glucose is inhibited, excess glucose enters the glycolytic pathway, leading to increased pyruvate production. Pyruvate is converted into acetyl coenzyme A via pyruvate dehydrogenase. Acetyl coenzyme A then enters the TCA cycle, generating NADH and FADH2—both of which facilitate electron transfer in the respiratory chain and ultimately lead to ATP and H2O production. Simultaneously, this process leads to an increase in the generation of ROS as respiratory chain byproducts

Text mining of the figure suggests these Homo sapiens genes: BRCA2, FANCD2, PSEN1, ATP8A2, WDTC1
